Left side:
- 2-oxospirilloxanthin: CHEBI:64792; formula C42H58O3, charge 0; SMILES COC(C)(C)C/C=C/C(C)=C/C=C/C(C)=C/C=C/C(C)=C/C=C/C=C(C)/C=C/C=C(C)/C=C/C=C(C)/C=C/C(=O)C(C)(C)OC
- O2 [dioxygen]: CHEBI:15379; formula O2, charge 0; SMILES O=O
- 2 x reduced [2Fe-2S]-[ferredoxin]: GENERIC:10001; reactive part [2Fe-2S](1+) (CHEBI:33738)
- 2 x H(+) [hydron]: CHEBI:15378; formula H, charge 1; SMILES [H+]
Right side:
- 2'-hydroxy-2-oxospirilloxanthin: CHEBI:91229; formula C42H58O4, charge 0; SMILES COC(C)(C)C(=O)/C=C/C(C)=C/C=C/C(C)=C/C=C/C(C)=C/C=C/C=C(C)/C=C/C=C(C)/C=C/C=C(C)/C=C/C(O)C(C)(C)OC
- H2O [water]: CHEBI:15377; formula H2O, charge 0; SMILES O
- 2 x oxidized [2Fe-2S]-[ferredoxin]: GENERIC:10000; reactive part [2Fe-2S](2+) (CHEBI:33737)
Reaction SMILES (left to right): COC(C)(C)C/C=C/C(C)=C/C=C/C(C)=C/C=C/C(C)=C/C=C/C=C(C)/C=C/C=C(C)/C=C/C=C(C)/C=C/C(=O)C(C)(C)OC.S1[Fe]S[Fe+]1.S1[Fe]S[Fe+]1.O=O.[H+].[H+]>>COC(C)(C)C(=O)/C=C/C(C)=C/C=C/C(C)=C/C=C/C(C)=C/C=C/C=C(C)/C=C/C=C(C)/C=C/C=C(C)/C=C/C(O)C(C)(C)OC.S1[Fe+]S[Fe+]1.S1[Fe+]S[Fe+]1.[H]O[H]
Status: approved, chemically balanced.

Enzymes curated in Swiss-Prot (2 proteins, 2 organisms):
- Rhodobacter capsulatus (strain ATCC BAA-309 / NBRC 16581 / SB1003): crtA, Spheroidene monooxygenase (P17055; curator inference; PMID:19136077)
- Rubrivivax gelatinosus (Rhodocyclus gelatinosus) (Rhodopseudomonas gelatinosa): crtA, Spheroidene monooxygenase (Q83YH3; physiological direction left-to-right; curator inference; PMID:19136077)

Literature: PMID:20851979, PMID:19136077

These participants make up RHEA:49352: 2-oxospirilloxanthin + 2 reduced [2Fe-2S]-[ferredoxin] + O2 + 2 H(+) = 2'-hydroxy-2-oxospirilloxanthin + 2 oxidized [2Fe-2S]-[ferredoxin] + H2O
Cross-references: MetaCyc RXN-15629
Comment: RHEA:49352 part of RHEA:33035
